MNXR108658: 4-chlorobenzoyl CoA chlorohydrolase

Reaction: 4-hydroxybenzoyl-CoA (MNXM1104715) + H(+) (MNXM1) + chloride (MNXM735978) = 4-chlorobenzoyl-CoA (MNXM727349) + H2O (WATER)
Mass and charge balanced.
Compounds:
- 4-hydroxybenzoyl-CoA (MNXM1104715; chebi:57356), C28H36N7O18P3S, charge -4, SMILES CC(C)(COP(=O)([O-])OP(=O)([O-])OC[C@H]1O[C@@H](N2C=NC3=C2N=CN=C3N)[C@H](O)[C@@H]1OP(=O)([O-])[O-])[C@@H](O)C(=O)NCCC(=O)NCCSC(=O)C1=CC=C(O)C=C1
- H(+) (MNXM1; mnx:PROTON), H, charge 1, SMILES [H+]
- chloride (MNXM735978; chebi:17996), Cl, charge -1, SMILES [Cl-]
- 4-chlorobenzoyl-CoA (MNXM727349; chebi:57354), C28H35ClN7O17P3S, charge -4, SMILES CC(C)(COP(=O)([O-])OP(=O)([O-])OC[C@H]1O[C@@H](N2C=NC3=C2N=CN=C3N)[C@H](O)[C@@H]1OP(=O)([O-])[O-])[C@@H](O)C(=O)NCCC(=O)NCCSC(=O)C1=CC=C(Cl)C=C1
- H2O (WATER; mnx:WATER), H2O, charge 0, SMILES [H]O[H]
EC numbers: 3.8.1.7 (4-chlorobenzoyl-CoA dehalogenase)

The same reaction in each source database:
- KEGG R04101 (4-chlorobenzoyl CoA chlorohydrolase): 4-Chlorobenzoyl-CoA + H2O <=> 4-Hydroxybenzoyl-CoA + Cl- + H+
- MetaCyc 3.8.1.7-RXN: H2O + 4-chlorobenzoyl-coA => H+ + chloride + 4-hydroxybenzoyl-CoA
- Rhea 14853: 4-chlorobenzoyl-CoA + H2O = 4-hydroxybenzoyl-CoA + chloride + H(+)
- SABIO-RK 3828: H2O + 4-Chlorobenzoyl-CoA = Cl- + 4-Hydroxybenzoyl-CoA
- ModelSEED rxn06588 (4-Chlorobenzoyl CoA chlorohydrolase; 4-chlorobenzoyl CoA chlorohydrolase; 4-chlorobenzoyl-CoA dehalogenase; R04101): H2O + 4-Chlorobenzoyl-CoA = H+ + Cl- + 4-Hydroxybenzoyl-CoA
